# The Outer Membrane Porin/Phospholipase A (OMPLA) Family (TC 1.B.84)

Transporter Classification Database family. Class 1: Channels/Pores; subclass 1.B: β-Barrel Porins.

The Outer Membrane Porin/Phospholipase A (OMPLA) Family The pH of the human gastric mucosa is ~2.5, so that only bacteria with strong acidic stress tolerance can colonize it. The ulcer causing Helicobacter pylori thrives in the gastric mucosa. Vollan et al. 2017 analysed the roles of OMPLA in acid tolerance.It appears to be a twelve stranded beta-barrel with a pore that allows molecules to pass with a diameter up to 4 Å. Structure based multiple sequence alignments revealed the functional roles of many amino acids, and led to the suggestion that OMPLA has multiple functions. Besides its role as a phospholipase, it lets urea enter and ammonium exit the periplasm. A three-dimensional model of OMPLA predicted a transmembrane pore that can aid H. pylori's acid tolerance through urea influx and ammonium efflux. After urea passes through OMPLA into the periplasm, it passes through the pH-gated inner membrane channel, UreI (TC# 1.A.29.1.3) into the cytoplasm where urease hydrolyses it into NH3 and CO2. Most of the NH3 becomes NH4+ that is likely to need an inner membrane channel to reach the periplasm. Two genes that are co-regulated with OMPLA in gastric Helicobacter operons could aid this transport. The NH4+ that might leave the cell through the OMPLA pore has been implicated in H. pylor's pathogenesis (Vollan et al. 2017). This family may belong to the: Outer Membrane Pore-forming Protein I (OMPP-I) Superfamily, but this suggestion needs further substantiation.